MNXR205324: reaction in the MetaNetX namespace

Reaction: (25R)-5beta-cholestane-3alpha,7alpha,12alpha,26-tetrol (MNXM1104088) + H(+) (MNXM1) + O2 (MNXM735438) + NADPH (MNXM738702) = 5beta-cholestane-3alpha,7alpha,12alpha,27,27-pentaol (MNXM1560357) + NADP(+) (MNXM5) + H2O (WATER)
Mass and charge balanced.
Compounds:
- (25R)-5beta-cholestane-3alpha,7alpha,12alpha,26-tetrol (MNXM1104088; chebi:48939), C27H48O4, charge 0, SMILES C[C@@H](CO)CCC[C@@H](C)[C@H]1CC[C@H]2[C@@H]3[C@H](O)C[C@@H]4C[C@H](O)CC[C@]4(C)[C@H]3C[C@H](O)[C@]12C
- H(+) (MNXM1; mnx:PROTON), H, charge 1, SMILES [H+]
- O2 (MNXM735438; chebi:15379), O2, charge 0, SMILES O=O
- NADPH (MNXM738702; chebi:57783), C21H26N7O17P3, charge -4, SMILES NC(=O)C1=CN([C@@H]2O[C@H](COP(=O)([O-])OP(=O)([O-])OC[C@H]3O[C@@H](N4C=NC5=C4N=CN=C5N)[C@H](OP(=O)([O-])[O-])[C@@H]3O)[C@@H](O)[C@H]2O)C=CC1
- 5beta-cholestane-3alpha,7alpha,12alpha,27,27-pentaol (MNXM1560357; vmhM:CE4874), C27H48O5, charge 0, SMILES CC(CCC[C@H](C)[C@@H]1CC[C@@H]2C3[C@@H](C[C@@H](O)C21C)C1(C)CC[C@H](O)C[C@@H]1C[C@@H]3O)C(O)O
- NADP(+) (MNXM5; chebi:58349), C21H25N7O17P3, charge -3, SMILES NC(=O)C1=CC=C[N+]([C@@H]2O[C@H](COP(=O)([O-])OP(=O)([O-])OC[C@H]3O[C@@H](N4C=NC5=C4N=CN=C5N)[C@H](OP(=O)([O-])[O-])[C@@H]3O)[C@@H](O)[C@H]2O)=C1
- H2O (WATER; mnx:WATER), H2O, charge 0, SMILES [H]O[H]

The same reaction in each source database:
- VMH HMR_1804: O2 + h + Nicotinamide adenine dinucleotide phosphate - reduced + 5Beta-Cholestane-3Alpha,7Alpha,12Alpha,27-Tetraol => Water + Nicotinamide adenine dinucleotide phosphate + 5beta-cholestane-3alpha,7alpha,12alpha,27,27-pentaol
- VMH RE3251C: O2 + h + Nicotinamide adenine dinucleotide phosphate - reduced + 5beta-cholestane-3alpha,7alpha,12alpha,26-tetrol => Water + Nicotinamide adenine dinucleotide phosphate + 5beta-cholestane-3alpha,7alpha,12alpha,27,27-pentaol
- VMH RE3251M: O2 + h + Nicotinamide adenine dinucleotide phosphate - reduced + 5beta-cholestane-3alpha,7alpha,12alpha,26-tetrol => Water + Nicotinamide adenine dinucleotide phosphate + 5beta-cholestane-3alpha,7alpha,12alpha,27,27-pentaol
